Enzyme: aromatase
EC 1.14.14.14
Class: Oxidoreductases > Acting on paired donors, with incorporation or reduction of molecular oxygen > With reduced flavin or flavoprotein as one donor, and incorporation of one atom of oxygen into the other donor
Systematic name: testosteronel,NADPH---hemoprotein reductase:oxygen oxidoreductase (17beta-estradiol-forming)
Also called: CYP19A1 (gene name); estrogen synthetase (incorrect)

[Reaction]
* (1) testosterone + 3 O2 + 3 [reduced NADPH---hemoprotein reductase] = 17beta-estradiol + formate + 4 H2O + 3 [oxidized NADPH---hemoprotein reductase] (overall reaction)
* (1a) testosterone + O2 + [reduced NADPH---hemoprotein reductase] = 19-hydroxytestosterone + H2O + [oxidized NADPH---hemoprotein reductase]
* (1b) 19-hydroxytestosterone + O2 + [reduced NADPH---hemoprotein reductase] = 19-oxotestosterone + 2 H2O + [oxidized NADPH---hemoprotein reductase]
* (1c) 19-oxotestosterone + O2 + [reduced NADPH---hemoprotein reductase] = 17beta-estradiol + formate + H2O + [oxidized NADPH---hemoprotein reductase]
* (2) androst-4-ene-3,17-dione + 3 O2 + 3 [reduced NADPH---hemoprotein reductase] = estrone + formate + 4 H2O + 3 [oxidized NADPH---hemoprotein reductase] (overall reaction)
* (2a) androst-4-ene-3,17-dione + O2 + [reduced NADPH---hemoprotein reductase] = 19-hydroxyandrost-4-ene-3,17-dione + H2O + [oxidized NADPH---hemoprotein reductase]
* (2b) 19-hydroxyandrost-4-ene-3,17-dione + O2 + [reduced NADPH---hemoprotein reductase] = 19-oxo-androst-4-ene-3,17-dione + 2 H2O + [oxidized NADPH---hemoprotein reductase]
* (2c) 19-oxoandrost-4-ene-3,17-dione + O2 + [reduced NADPH---hemoprotein reductase] = estrone + formate + H2O + [oxidized NADPH---hemoprotein reductase]

[Reactions in KEGG]
* Testosterone + 3 Oxygen + 3 [Reduced NADPH---hemoprotein reductase] <=> Estradiol-17beta + Formate + 4 H2O + 3 [Oxidized NADPH---hemoprotein reductase] (R10511)
* Testosterone + [Reduced NADPH---hemoprotein reductase] + Oxygen <=> 19-Hydroxytestosterone + [Oxidized NADPH---hemoprotein reductase] + H2O (R02501)
* 19-Hydroxytestosterone + [Reduced NADPH---hemoprotein reductase] + Oxygen <=> 19-Oxotestosterone + [Oxidized NADPH---hemoprotein reductase] + 2 H2O (R04761)
* 19-Oxotestosterone + Oxygen + [Reduced NADPH---hemoprotein reductase] <=> Estradiol-17beta + Formate + [Oxidized NADPH---hemoprotein reductase] + H2O (R03087)
* Androstenedione + 3 Oxygen + 3 [Reduced NADPH---hemoprotein reductase] <=> Estrone + Formate + 4 H2O + 3 [Oxidized NADPH---hemoprotein reductase] (R10515)
* Androstenedione + [Reduced NADPH---hemoprotein reductase] + Oxygen <=> 19-Hydroxyandrost-4-ene-3,17-dione + [Oxidized NADPH---hemoprotein reductase] + H2O (R01840)
* 19-Hydroxyandrost-4-ene-3,17-dione + [Reduced NADPH---hemoprotein reductase] + Oxygen <=> 19-Oxoandrost-4-ene-3,17-dione + [Oxidized NADPH---hemoprotein reductase] + 2 H2O (R04759)
* 19-Oxoandrost-4-ene-3,17-dione + Oxygen + [Reduced NADPH---hemoprotein reductase] <=> Estrone + Formate + [Oxidized NADPH---hemoprotein reductase] + H2O (R02351)

[Substrates]
* testosterone; O2; [reduced NADPH---hemoprotein reductase]; 19-hydroxytestosterone; 19-oxotestosterone; androst-4-ene-3,17-dione; 19-hydroxyandrost-4-ene-3,17-dione; 19-oxoandrost-4-ene-3,17-dione

[Products]
* 17beta-estradiol; formate; H2O; [oxidized NADPH---hemoprotein reductase]; 19-hydroxytestosterone; 19-oxotestosterone; estrone; 19-hydroxyandrost-4-ene-3,17-dione; 19-oxo-androst-4-ene-3,17-dione

[Pathways]
* Steroid hormone biosynthesis (map00140)
* Metabolic pathways (map01100)

[Comment]
* A cytochrome P-450. The enzyme catalyses three sequential hydroxylations of the androgens androst-4-ene-3,17-dione and testosterone, resulting in their aromatization and forming the estrogens estrone and 17beta-estradiol, respectively. The direct electron donor to the enzyme is EC 1.6.2.4, NADPH---hemoprotein reductase.

[Orthologs]
* aromatase (CYP19A, K07434): human CYP19A1

[History]
* EC 1.14.14.14 created 2013

[References]
* Thompson EA Jr and Siiteri PK. The involvement of human placental microsomal cytochrome P-450 in aromatization. J Biol Chem 249:5373-8 (1974) PMID:4370479
* Fishman J and Goto J. Mechanism of estrogen biosynthesis. Participation of multiple enzyme sites in placental aromatase hydroxylations. J Biol Chem 256:4466-71 (1981) PMID:7217091
* Kellis JT Jr and Vickery LE. Purification and characterization of human placental aromatase cytochrome P-450. J Biol Chem 262:4413-20 (1987) PMID:3104339
* Ghosh D et al. Structural basis for androgen specificity and oestrogen synthesis in human aromatase. Nature 457:219-23 (2009) PMID:19129847
